Ras-related protein Rap-2A
KEGG ortholog K07837
Symbol: RAP2A

Functional classification:
* KEGG Orthology (KO) > Brite Hierarchies > Protein families: signaling and cellular processes > GTP-binding proteins
* GTP-binding proteins > Small (monomeric) G-proteins > Ras Family > Rap [OT]

Genes in model organisms:
* Homo sapiens (human): RAP2A
* Mus musculus (house mouse): Rap2a
* Rattus norvegicus (rat): Rap2a
* Danio rerio (zebrafish): rap2ab, rap2aa

References:
* de Rooij J et al. Mechanism of regulation of the Epac family of cAMP-dependent RapGEFs. J Biol Chem 275:20829-36 (2000) doi:10.1074/jbc.M001113200
